A KEGG ortholog group

[Pathways]
Staphylococcus aureus infection (map05150)

[Functional classification]
KEGG Orthology (KO) > Brite Hierarchies > Protein families: signaling and cellular processes > Bacterial toxins
Bacterial toxins > Type III toxins: Intracellular toxins > Others > Exfoliative toxin type A
Bacterial toxins > Type I toxins: Toxins that act from the cell surface > Superantigens

The ortholog described above: exfoliative toxin A/B
KEGG ortholog K11041
Symbol: eta

[Cross-references]
COG: COG1275
TC: 2.A.16

[References]
Alouf JE and Muller-Alouf H. Staphylococcal and streptococcal superantigens: molecular, biological and clinical aspects. Int J Med Microbiol 292:429-40 (2003) doi:10.1078/1438-4221-00232
Yamaguchi T et al. Identification of the Staphylococcus aureus etd pathogenicity island which encodes a novel exfoliative toxin, ETD, and EDIN-B. Infect Immun 70:5835-45 (2002) doi:10.1128/IAI.70.10.5835-5845.2002
Kato F et al. Regulatory mechanism for exfoliative toxin production in Staphylococcus aureus. Infect Immun 79:1660-70 (2011) doi:10.1128/IAI.00872-10
